DOCK8 (dedicator of cytokinesis 8)
Signalling relations curated in SPIKE. Organism: Homo sapiens.

Member of: RhoGEFs (family)
Upstream: MYC inhibits (-) DOCK8 by transcription regulation. MYC putative target genes [Zeller 2006, PMID 17093053]
Interacts with: RAC1 (IP) [PMID 16189514]; SMAD2 (Y2H) [PMID 15231748]; CDC42 (IP) [PMID 16189514]